Genomic instability leads to Uterine adenocarcinoma (endometrioid adenocarcinoma Type I)
Key event relationship 2973, AOP-Wiki
Upstream event: Genomic instability
Downstream event: Uterine adenocarcinoma (endometrioid adenocarcinoma Type I)

Life stages: All life stages
Sex: Female

Part of:
- Activation of uterine estrogen receptor-alfa leading to endometrial adenocarcinoma, via epigenetic modulation (AOP 503)

Description:
Genes involved in DNA repair together with the growth promoting proto-oncogenes, the growth inhibiting tumor suppressor genes and genes involved in apoptosis regulation are the principal targets of cancer causing mutation. In particular, single mutations in DNA repair genes are not oncogenic themselves, but their abnormalities enhance the accumulation of mutations in other genes during the process of normal cell division: for example, mutations in the mismatch repair system may cause the accumulation of mutations in oncogenes and tumor-suppressor genes resulting in clonal expansion in the progeny of the altered cell (Lengauer et al., 1998). This, favours the acquisition of mutations at an accelerated rate leading to the so called mutator phenotype that is marked by genomic instability (Robbins and Coltran, 2015)

Biological plausibility:
The development of endometrioid adenocarcinoma involves the progressive acquisition of several genetic alterations in tumor suppressor genes and oncogenes (Ellenson et al., 2015). For example, PTEN (phosphatase and tensin homolog) tumor suppressor gene mutations have been identified in 30% to 80% of endometrioid carcinomas and in atypical hyperplasia (more than 20%) [Mutter et al., 2000; Abal et al., 2006; Ellenson et al., 2015]; this may support the fact that atypical hyperplasia may be a precursor of endometrial carcinoma and that PTEN mutation may occur before the development of fully developed cancer (Ellenson et al., 2015). KRAS (Kirsten rat sarcoma virus) activating mutations were seen in 10% to 30% of type I endometrial cancers [Lax et al., 2000; Tashiro et al., 2014]; also mutated KRAS stimulates PI3K/AKT signaling [Ellenson et al., 2015]. PIK3CA(phosphatidylinositol-4,5-biphosphate 3-kinase catalytic subunit), an oncogene that encodes the catalytic subunit of PI3K, is mutated in approximately 40% endometrioid carcinomas. It is rarely mutated in atypical hyperplasia, suggesting that this mutation may play a role in tumor development [Oda et al., 2005; Hayes et al., 2006]. Lastly, p53 is another gene that is mutated (10%-20%) in endometrial carcinomas (Risinger et al., 1992; Kihana et al., 1995). Since well differentiated endometrioid cancer are lacking in p53 mutations, these mutations are thought to be late event in tumor progression. Defects involving DNA mismatch repair genes are found in about 30%-40% sporadic endometrioid carcinomas and they are particularly prevalent in endometrial carcinomas in women from families with HNPCC (hereditary nonpolyposis colorectal carcinoma). This defect leads to a mutator phenotype, leading to more rapid accumulation of mutations in genes involved in cancer development (Esteller et al., 1999).

Empirical evidence:
Human studies
Estrogen s- Empirical data correlating human exposure to unopposed estrogen administration and increased incidence of endometrial carcinoma are available. Administration of 0.3 mg CEE per os once a day for 8 years increased nine- fold endometrial cancer (Cushing et al., 1998). Administration of 0.3 mg/day esterified estrogens per os once a day for 2 years results in E2 plasma levels 28.67+2.8 pg/ml after 12 months and 25.98+2.5 pg/ml after 2y (Genant et al. 1997).
Estrogen concentrations in normal vs type I endometrial cancer tissue obtained from the same patient have been measured by radioimmunoassay and expressed on the weight of wet tissue or on mg protein (Berstein et al. 2003). Values are reported in the concordance table (Tab. 5) and refer to a total of 24 samples for normal endometrium and 42 samples for Type I cancer. Post-menopausal patients for each group are 18 providing normal endometrium and 31 providing tumoral tissue (Berstein et al. 2003).
TAM - IARC monography (2012) concludes that there is sufficient evidence in humans for the carcinogenicity of TAM in increasing the risk of endometrial cancer among women with breast cancer. The conclusion is supported by 9 adequate cohort study, 4 adequate case-control studies, 5 randomized controlled trials and 1 major chemoprevention trial (IARC 2012).
Animal studies
IARC monography (2012) collects only 2 studies addressing occurrence of uterine cancer in adult rodent after oral exposure to TAM (Carthew et.al, 1996; Mantyla et al. 1996). In Carthew et al. (1996) adult mice were exposed to TAM 0 or 420mg/kg diet for 8 wks, followed by 140 mg/kg diet for 22 mo and adult rats (Wistar) were exposed to a similar diet but only for 3 months. Mantyla et al. (1996) exposed Sprague Dawley rats to 0, 11.3, 45 mg/kg bw d for 13, 26 or 52 wks. Uteri from treated and control animals were analysed after one (Mantyla et al. 1996) o two (Carthew et.al, 1996) years. None of the study provided significant results and, when occurring, uterine tumors other than endometrioid adenocarcinoma were observed.
Essentiality
Robbins and Cotran 2015 – patients with Cowden syndrome, which is caused by germline mutations in PTEN, have a high incidence of endometrial carcinoma

Uncertainties and inconsistencies:
Incidence of uterine adenocarcinomas in rodents is dependent on the strain. While rodent strains used in chronic toxicity and carcinogenic studies such as Sprague-Dawley rats and Wistar rat have a low incidence of uterine carcinomas, other strains (Donryu, DA/Han, BDII/Han) have a high incidence of this type of tumor (Nagaoka et al. 1990; 1994; Kaspareit-Rittinghausen et al.1987). In Donryu rats there is a progression from endometrial hyperplasia with atypia at 8 months of age, with increasing incidence and severity degree over time to endometrial carcinoma at 15 months (Nagaoka et al. 1990; 1994). Interesting, these sequential changes are associated to an increased estrogen-to-progesterone ratio, that is 7 times higher at 12 months of age (Nagaoka et al. 1990; 1994).

Quantitative understanding:
A quantitative linkage between genomic instability and endometrioid adenocarcinoma Type I after estrogen exposure is lacking. TAM 20mg/d increased the incidence of K-ras mutation in the endometrium after 2 to 4 y of treatment in post-menopausal women with breast cancer., Increased risk of endometrial cancer is observed in women with breast cancer after 2-5 y of treatment with TAM (20-40 mg/d).

References:
Abal, M., Planaguma, J., Gil-Moreno, A., Monge, M., Gonzalez, M., Baro, T., Garcia, A., Castellvi, J., Ramon Y Cajal, S., Xercavins, J., Alameda, F., & Reventos, J. (2006). Molecular pathology of endometrial carcinoma: transcriptional signature in endometrioid tumors. Histology and histopathology, 21(2), 197–204. https://doi.org/10.14670/HH-21.197
Berstein LM, Tchernobrovkina AE, Gamajunova VB, Kovalevskij AJ, Vasilyev DA, Chepik OF, Turkevitch EA, Tsyrlina EV, Maximov SJ, Ashrafian LA, Thijssen JH. Tumor estrogen content and clinico-morphological and endocrine features of endometrial cancer. J Cancer Res Clin Oncol. 2003 Apr;129(4):245-9. doi: 10.1007/s00432-003-0427-9. Epub 2003 Apr 15. PMID: 12695909.
Carthew P, Edwards RE, Nolan BM et al. (1996a). Tamoxifen associated uterine pathology in rodents: relevance to women. Carcinogenesis, 17: 1577–1582. doi:10.1093/carcin/17.8.1577 PMID:8761412
Cushing KL, Weiss NS, Voigt LF, McKnight B, Beresford SA (1998). Risk of endometrial cancer in relation to use of low-dose, unopposed estrogens. Obstet Gynecol 91:35–39.
Ellenson L.H., Pirog E.C. In: Robbins and Cotran Pathologic Basis of Disease. 9th ed. Kumar V., Abbas A.K., Aster J.C., editors. Elsevier/Saunders; 2015. The female genital tract; pp. 280-296
Hayes, M. P., Wang, H., Espinal-Witter, R., Douglas, W., Solomon, G. J., Baker, S. J., & Ellenson, L. H. (2006). PIK3CA and PTEN mutations in uterine endometrioid carcinoma and complex atypical hyperplasia. Clinical cancer research : an official journal of the American Association for Cancer Research, 12(20 Pt 1), 5932–5935. https://doi.org/10.1158/1078-0432.CCR-06-1375
Kaspareit-Rittinghausen, J.; Deerberg, F.; Rapp, K. Mortality and incidence of spontaneous neoplasms in BDII/Han rats. Z. Versuchstierkd. 1987, 30, 209–216
Kihana, T., Hamada, K., Inoue, Y., Yano, N., Iketani, H., Murao, S., Ukita, M., & Matsuura, S. (1995). Mutation and allelic loss of the p53 gene in endometrial carcinoma. Incidence and outcome in 92 surgical patients. Cancer, 76(1), 72–78. https://doi.org/10.1002/1097-0142(19950701)76:1<72::aid-cncr2820760110>3.0.co;2-3
Lax, S. F., Kendall, B., Tashiro, H., Slebos, R. J., & Hedrick, L. (2000). The frequency of p53, K-ras mutations, and microsatellite instability differs in uterine endometrioid and serous carcinoma: evidence of distinct molecular genetic pathways. Cancer, 88(4), 814–824.
Lengauer, C., Kinzler, K. W., & Vogelstein, B. (1998). Genetic instabilities in human cancers. Nature, 396(6712), 643–649. https://doi.org/10.1038/25292
Mäntylä ETE, Karlsson SH, Nieminen LS (1996). Induction of Endometrial Cancer by Tamoxifen in the rat. In: Hormonal Carcinogenesis II Proceedings of the 2nd International Symposium on Hormonal Carcinogenesis. Li JJ, Li SA, Gustafsson JA et al., editors. New York: Springer Verlag, pp. 442–445.
Mutter G. L. (2001). Pten, a protean tumor suppressor. The American journal of pathology, 158(6), 1895–1898. https://doi.org/10.1016/S0002-9440(10)64656-1
Nagaoka, T.; Onodera, H.; Matsushima, Y.; Todate, A.; Shibutani, M.; Ogasawara, H.; Maekawa, A. Spontaneous uterine adenocarcinomas in aged rats and their relation to endocrine imbalance. J. Cancer Res. Clin. Oncol. 1990, 116, 623–628.
Nagaoka, T.; Takeuchi, M.; Onodera, H.; Matsushima, Y.; Ando-Lu, J.; Maekawa, A. Sequential observation of spontaneous endometrial adenocarcinoma development in Donryu rats. Toxicol. Pathol. 1994, 22, 261–269
Oda, K., Stokoe, D., Taketani, Y., & McCormick, F. (2005). High frequency of coexistent mutations of PIK3CA and PTEN genes in endometrial carcinoma. Cancer research, 65(23), 10669–10673. https://doi.org/10.1158/0008-5472.CAN-05-2620
Risinger, J. I., Dent, G. A., Ignar-Trowbridge, D., McLachlan, J. A., Tsao, M. S., Senterman, M., & Boyd, J. (1992). p53 gene mutations in human endometrial carcinoma. Molecular carcinogenesis, 5(4), 250–253. https://doi.org/10.1002/mc.2940050403
Robbins, S. L. & Cotran, R. S. (2015). Robbins and Cotran pathologic basis of disease (9th ed), Kumar V., Abbas A., Aster JC editors, Philadelphia, PA: Saunders/Elsevier.
Tashiro, H., Katabuchi, H. (2014). The Relationship Between Estrogen and Genes in the Molecular Pathogenesis of Endometrial Carcinoma. Curr Obstet Gynecol Rep 3, 9–17. https://doi.org/10.1007/s13669-013-0074-3